Pathway figure: Univariate linear regression sensitivity and network visualization of differential bacterial genera in relation to KEGG level 2 metabolic pathways
Paper: Divergent gut microbial metabolism supports niche partitioning in giant and red pandas. Yanshan Zhou, et al. Front Microbiol. 2025 Nov 25;16(NA). PMC12687339, F4

Caption: Univariate linear regression sensitivity and network visualization of differential bacterial genera in relation to KEGG level 2 metabolic pathways. (A) Heatmap of univariate linear regression R2 values between differential bacterial genera and KEGG level 2 metabolic pathways. Each column represents a differential bacterial genus, and each row represents a KEGG level 2 pathway. The background color indicates the R2 range: white (R2 < 0.3), light orchid (0.3 ≤ R2 < 0.4), orange (0.4 ≤ R2 < 0.5), and dark orange (R2 ≥ 0.5). Numerical values denote the q-values from regression analysis; bold white text indicates q < 0.05 (statistically significant), while thin black text indicates q ≥ 0.05. (B) Network visualization of significant associations. Hexagons represent differential bacterial genera, circles represent KEGG level 2 metabolic pathways. Red solid lines indicate positive correlations, blue dotted lines indicate negative correlations, with line thickness proportional to the strength of the association
